Reaction: N-(carboxyaminomethyl)urea aminohydrolase
KEGG reaction R05171

## Equation
N-(Carboxyaminomethyl)urea <=> N-(Aminomethyl)urea + CO2

## Compounds
- CO2 (C00011, CO2)
- N-(Carboxyaminomethyl)urea (C06382, C3H7N3O3)
- N-(Aminomethyl)urea (C06383, C2H7N3O)

## Substrate-product pairs
- N-(Carboxyaminomethyl)urea / N-(Aminomethyl)urea (RC01288)

## Enzymes
- 3.5.3.22 proclavaminate amidinohydrolase (EC 3.5.1.141)
- Transferred to (EC 3.5.3.21)

## Cross-references
- RHEA: 11707
